Curated chemical-gene interactions, Comparative Toxicogenomics Database
Organism: Equus caballus

The compound results in decreased activity of protein:
- BCHE (PMID 27154493)

Compound: Organophosphorus Compounds (MeSH D009943)
